Reaction: (2Z,4E)-2-aminomuconate (MNXM1370999) + H2O (WATER) = (2Z,4E)-2-hydroxyhexa-2,4-dienedioate (MNXM1371231) + NH4(+) (MNXM729302)
Mass and charge balanced.
Compounds:
- (2Z,4E)-2-aminomuconate (MNXM1370999; chebi:77859), C6H6NO4, charge -1, SMILES [NH3+]/C(=C\C=C\C(=O)[O-])C(=O)[O-]
- H2O (WATER; mnx:WATER), H2O, charge 0, SMILES [H]O[H]
- (2Z,4E)-2-hydroxyhexa-2,4-dienedioate (MNXM1371231; chebi:28080), C6H4O5, charge -2, SMILES O=C([O-])/C=C/C=C(\O)C(=O)[O-]
- NH4(+) (MNXM729302; chebi:28938), H4N, charge 1, SMILES [H][N+]([H])([H])[H]

The same reaction in each source database:
- MetaCyc: (2Z,4E)-2-aminomuconate + H2O => (2Z,4E)-2-hydroxyhexa-2,4-dienedioate + ammonium
- Rhea: (2Z,4E)-2-aminomuconate + H2O = (2Z,4E)-2-hydroxyhexa-2,4-dienedioate + NH4(+)

Names: 2-aminomuconate deaminase (2-hydroxymuconate-forming)
EC numbers: 3.5.99.11 (2-aminomuconate deaminase (2-hydroxymuconate-forming))
Source identifiers: MetaCyc RXN-8845, Rhea 49460
MetaNetX MNXR198139
